A KEGG ortholog group

Reactions catalysed:
- ATP + Tetrahydrofolate + L-Glutamate <=> ADP + Orthophosphate + THF-L-glutamate (R00942)
- ATP + Dihydropteroate + L-Glutamate <=> ADP + Orthophosphate + Dihydrofolate (R02237)
- ATP + THF-polyglutamate(n) + L-Glutamate <=> ADP + Orthophosphate + THF-polyglutamate(n+1) (R04241)

Pathways:
- Folate biosynthesis (map00790)
- Metabolic pathways (map01100)
- Biosynthesis of cofactors (map01240)

Modules:
- Tetrahydrofolate biosynthesis, GTP => THF (M00126)
- Tetrahydrofolate biosynthesis, mediated by PTPS, GTP => THF (M00841)

Functional classification:
- Enzymes > 6. Ligases > 6.3  Forming carbon-nitrogen bonds > 6.3.2  Acid-D-amino-acid ligases (peptide synthases) > 6.3.2.12  dihydrofolate synthase
- Enzymes > 6. Ligases > 6.3  Forming carbon-nitrogen bonds > 6.3.2  Acid-D-amino-acid ligases (peptide synthases) > 6.3.2.17  tetrahydrofolate synthase

Name of this ortholog: dihydrofolate synthase / folylpolyglutamate synthase
KEGG ortholog K11754
Symbol: folC
EC: 6.3.2.12, 6.3.2.17

Genes in model organisms:
- Escherichia coli K-12 MG1655: folC
- Bacillus subtilis subsp. subtilis 168: folC
- Mycobacterium tuberculosis H37Rv: folC
- Pseudomonas aeruginosa PAO1: folC
- Synechocystis sp. PCC 6803: folC

Cross-references:
- COG: COG0285
- GO: 0008841 0004326

References:
- Mathieu M et al. Escherichia coli FolC structure reveals an unexpected dihydrofolate binding site providing an attractive target for anti-microbial therapy. J Biol Chem 280:18916-22 (2005) doi:10.1074/jbc.M413799200
- Lacks SA et al. A cluster of four genes encoding enzymes for five steps in the folate biosynthetic pathway of Streptococcus pneumoniae. J Bacteriol 177:66-74 (1995) PMID:7798151
